Reaction: 4 ATP + 4 L-Glutamine + Adenosyl cobyrinate a,c diamide <-> 4 ADP + 4 Phosphate + 4 L-Glutamate + Adenosyl cobyrinate hexaamide (SABIO-RK)